Organism: Homo sapiens

Regulation collected from pathway and interaction resources:
- AR (Androgen receptor) regulates transcription of [this gene product] [HTRIdb; PMID 20610535]

Intercellular roles and location: cell surface, plasma membrane, transmembrane, transporter

Target: SERINC2
Identifier: Q96SA4
Protein name: Serine incorporator 2